PAG‐RVM pathway
Pain Perception and Modulation: Fundamental Neurobiology and Recent Advances. Willem W. J. van Strien, et al. Eur J Neurosci. 2025 Oct 17;62(8). PMC12533558, F3

PAG‐RVM pathway. The PAG‐RVM pathway is a central descending pathway for pain modulation, receiving inputs from various cortical and subcortical regions, including the amygdala. The PAG in the midbrain projects to the RVM in the medulla oblongata, which in turn modulates spinal nociceptive processing. RVM neurons are traditionally classified into three types: ON cells facilitating nociceptive signaling, OFF cells inhibiting nociceptive signaling, and NEUTRAL cells whose role in pain modulation remains to be elucidated. PAG, periaqueductal gray; RVM, rostral ventromedial medulla. Created in BioRender. van Strien, W. (2025), https://BioRender.com/unwdpqx
